MNXR132246: subtilisin

Reaction: N-Acetyl-N-formyl-L-tryptophan + methanol = N-Acetyl-N-formyl-L-tryptophan methyl ester + H2O
Not balanced or not checked.
EC numbers: 3.4.21.62 (subtilisin)

The same reaction in each source database:
- SABIO-RK 13695: H2O + N-Acetyl-N-formyl-L-tryptophan methyl ester = Methanol + N-Acetyl-N-formyl-L-tryptophan
